2,3,5,6-Tetrachlorobiphenyl
KEGG compound C14363
Also called: PCB 65

Properties:
* Formula: C12H6Cl4
* Exact mass: 289.9224
* Mol weight: 291.98

Cross-references:
* CAS: 33284-54-7
* PubChem: 17395363
* ChEBI: 34224
* NIKKAJI: J147.963F
